mTOR activation supports cancer cell survival
Targeting mTOR pathway: A new concept in cancer therapy. S. H. Advani. Indian J Med Paediatr Oncol. 2010 Oct-Dec;31(4):132-136. PMC3089921, Figure 1

Candidate Homo sapiens genes, from OCR of the figure and alias matching: FGF23, FGF22, FGF3, FGF16, FGF2, FGF21, FGF5, FGF6, FGF17, FGF4, FGF10, FGF1, PDGFB, FGF14, FGF20, LAT, SLC2A1, FGF7, FGF8, FGF9, FGF18, FGF11, FGF12, FGF13, FGF19, PDGFA, CCND1, VEGFB, BIRC5, SETD2, HIF1A, PDGFD, VEGFD, VEGFC, MTOR, PGF, VEGFA, PDGFC
